SynGO synapse annotation of Ppfia1
GO-CAM causal activity model. Organism: Rattus norvegicus.
Rationale: Cultured hippocampal neurons (17 days in vitro; DIV17) were immunostained with antibodies against liprina1 and CamKIIa and imaged using confocal microscopy. A punctate pattern of Liprin-alpha 1 was shown as previously described (Ko et al., 2003; Shin et al., 2003; Wyszynski et al., 2002), co- localizing with CaMKIIa in dendritic spines (Figure 1A). Liprin-alpha 1 puncta also showed extensive overlap with PSD-95, a postsynaptic density protein, and with bassoon, a pre- synaptic active zone protein (Figure 1B), indicating the presence of Liprin-alpha 1 at synapses. The intensity of liprina staining was generally weaker and more variable than the staining of these synaptic markers, such that some synapses had robust liprina staining while other synapses showed undetectable signal (Figures 1A and 1B). Quantification revealed that. Experimental description: Primary hippocampal cultures were prepared from embryonic day 18 (E18) rat brains. (Couldn't locate exact species information)
Gene products: Ppfia1

Annotated activities:
1. activity of Ppfia1 [cell-based assay, confocal microscopy, immunodetection assay: PMID 17419996]
   occurs in: spine apparatus (part of Schaffer collateral - CA1 synapse) [PMID 17419996]

2. activity of Ppfia1 [cell-based assay, confocal microscopy, immunodetection assay: PMID 17419996]
   occurs in: spine apparatus (part of hippocampal formation) [PMID 17419996]